MNXR167012: curcumin reductase

Reaction: tetrahydrocurcumin + 2 NADP(+) = curcumin + 2 H(+) + 2 NADPH
Mass and charge balanced.
Compounds:
- tetrahydrocurcumin (MNXM1094284; chebi:67263), C21H24O6, charge 0, SMILES COC1=C(O)C=CC(CCC(=O)CC(=O)CCC2=CC(OC)=C(O)C=C2)=C1
- NADP(+) (MNXM5; chebi:58349), C21H25N7O17P3, charge -3, SMILES NC(=O)C1=CC=C[N+]([C@@H]2O[C@H](COP(=O)([O-])OP(=O)([O-])OC[C@H]3O[C@@H](N4C=NC5=C4N=CN=C5N)[C@H](OP(=O)([O-])[O-])[C@@H]3O)[C@@H](O)[C@H]2O)=C1
- curcumin (MNXM1363622; chebi:3962), C21H20O6, charge 0, SMILES COC1=C(O)C=CC(/C=C/C(=O)CC(=O)/C=C/C2=CC(OC)=C(O)C=C2)=C1
- H(+) (MNXM1; mnx:PROTON), H, charge 1, SMILES [H+]
- NADPH (MNXM738702; chebi:57783), C21H26N7O17P3, charge -4, SMILES NC(=O)C1=CN([C@@H]2O[C@H](COP(=O)([O-])OP(=O)([O-])OC[C@H]3O[C@@H](N4C=NC5=C4N=CN=C5N)[C@H](OP(=O)([O-])[O-])[C@@H]3O)[C@@H](O)[C@H]2O)C=CC1
EC numbers: 1.3.1.n3 (curcumin reductase)

The same reaction in each source database:
- Rhea 34815: tetrahydrocurcumin + 2 NADP(+) = curcumin + 2 NADPH + 2 H(+)
